[HPr protein]-L-serine (cpd42157) in ModelSEED biochemistry

Formed in:
- Phosphate + H+ + [HPr protein]-O-phospho-L-serine <=> PPi + [HPr protein]-L-serine (rxn52319)
Consumed in:
- ATP + [HPr protein]-L-serine <=> ADP + H+ + [HPr protein]-O-phospho-L-serine (rxn52318)